Regulon: Zur regulon
Species: Hyphomonas neptunium ATCC 15444
Database: RegPrecise 3
Biological process: Zinc homeostasis
Effector: Zinc ion, (Zn2+)
Regulator family: FUR
Regulator locus tag: HNE_0655
Regulog: Zur - Rhodobacterales
Regulator type: Transcription factor
Regulation mode: repressor
Size: 1 genes in 1 operons
Method: comparative genomics reconstruction; positions are relative to the first gene's start codon

Regulated operons:
Operon omr
  Site: GTAATGCAATATTATTACATTAC at -44 (score 5.4)
  omr (HNE_1973): Predicted zinc-regulated TonB-dependent outer membrane transporter
